MNXR185158: reaction in the MetaNetX namespace

Reaction: vincristine + H2O = vincaleukoblastine + O2
Mass and charge balanced.
Compounds:
- vincristine (MNXM13261; chebi:28445), C46H56N4O10, charge 0, SMILES CC[C@]1(O)C[C@H]2CN(CCC3=C(NC4=C3C=CC=C4)[C@@](C(=O)OC)(C3=CC4=C(C=C3OC)N(C=O)[C@H]3[C@@](O)(C(=O)OC)[C@H](OC(C)=O)[C@]5(CC)C=CCN6CC[C@]43[C@@H]65)C2)C1
- H2O (WATER; mnx:WATER), H2O, charge 0, SMILES [H]O[H]
- vincaleukoblastine (MNXM5987; chebi:27375), C46H58N4O9, charge 0, SMILES CC[C@]1(O)C[C@H]2CN(CCC3=C(NC4=C3C=CC=C4)[C@@](C(=O)OC)(C3=CC4=C(C=C3OC)N(C)[C@H]3[C@@](O)(C(=O)OC)[C@H](OC(C)=O)[C@]5(CC)C=CCN6CC[C@]43[C@@H]65)C2)C1
- O2 (MNXM735438; chebi:15379), O2, charge 0, SMILES O=O

The same reaction in each source database:
- MetaCyc RXN-18625: vinblastine + dioxygen => vincristine + H2O + 2 H+
- ModelSEED rxn43447: O2 + Vinblastine = H2O + Vincristine
